A drug

Properties:
* Formula: C28H29N5O3. HCl
* Exact mass: 519.2037
* Mol weight: 520.02

Efficacy:
* Dementia therapeutic agent, Serotonin 5-HT1A receptor antagonist

Targets:
* HTR1A

Pathways of the targets:
* Neuroactive ligand-receptor interaction (hsa04080)
* Serotonergic synapse (hsa04726)

The drug described above: Lecozotan hydrochloride (USAN)
KEGG drug D04683
Also called: Lecozotan SR; SRA 333

Classification:
* Target-based classification of drugs > G Protein-coupled receptors > Rhodopsin family > Serotonin > HTR1A

Comment:
* Treatment of cognitive deficits associated with Alzheimer's disease

Cross-references:
* CAS: 433282-68-9
* PubChem: 47206519
* LigandBox: D04683
